Notch homolog 2 N-terminal-like protein
KEGG ortholog K24466
Symbol: NOTCH2NL

Diseases
- Essential tremor (H01577)
- Oculopharyngodistal myopathy (H02513)

Functional classification
- KEGG Orthology (KO) > Brite Hierarchies > Protein families: signaling and cellular processes > Domain-containing proteins not elsewhere classified
- Domain-containing proteins not elsewhere classified > EGF-like domain-containing proteins > hEGF / cEGF domain-containing proteins

Genes in model organisms
- Homo sapiens (human): NOTCH2NLC, NOTCH2NLB, NOTCH2NLA

References
- Fiddes IT et al. Human-Specific NOTCH2NL Genes Affect Notch Signaling and Cortical Neurogenesis. Cell 173:1356-1369.e22 (2018) doi:10.1016/j.cell.2018.03.051
